Participants:
- octadecanamide: CHEBI:34900; formula C18H37NO, charge 0; SMILES CCCCCCCCCCCCCCCCCC(N)=O
- H2O [water]: CHEBI:15377; formula H2O, charge 0; SMILES O
- octadecanoate: CHEBI:25629; formula C18H35O2, charge -1; SMILES CCCCCCCCCCCCCCCCCC(=O)[O-]
- NH4(+) [ammonium]: CHEBI:28938; formula H4N, charge 1; SMILES [NH4+]
Reaction SMILES (left to right): CCCCCCCCCCCCCCCCCC(N)=O.[H]O[H]>>CCCCCCCCCCCCCCCCCC(=O)[O-].[H][N+]([H])([H])[H]
Status: approved, chemically balanced.

Literature: PMID:11128635, PMID:9122178

These participants make up RHEA:63036: octadecanamide + H2O = octadecanoate + NH4(+)
Specific form of: a fatty acylamide + H2O = a fatty acid + NH4(+) (RHEA:63032)
